Organism: Rattus norvegicus
Source: CORUM 5.0

Subunits:
1. Adora2a
2. Hrh3

Complex: Adora2a-Hrh3 complex